MNXR152530: UDP-glucose:N6-alkylaminopurine 9-glucosyltransferase

Reaction: UDP (MNXM1102128) + N6-Alkylaminopurine-9-beta-D-glucoside (MNXM12422) = UDP-alpha-D-glucose (MNXM1364019) + an N(6)-alkylaminopurine (MNXM3515)
Not balanced or not checked.
Compounds:
- UDP (MNXM1102128; chebi:58223), C9H11N2O12P2, charge -3, SMILES O=C1C=CN([C@@H]2O[C@H](COP(=O)([O-])OP(=O)([O-])[O-])[C@@H](O)[C@H]2O)C(=O)N1
- N6-Alkylaminopurine-9-beta-D-glucoside (MNXM12422; chebi:80655), C11H14N5O5*, charge 0, SMILES [*]NC1=NC=NC2=C1N=CN2[C@@H]1O[C@H](CO)[C@@H](O)[C@H](O)[C@H]1O
- UDP-alpha-D-glucose (MNXM1364019; chebi:58885), C15H22N2O17P2, charge -2, SMILES O=C1C=CN([C@@H]2O[C@H](COP(=O)([O-])OP(=O)([O-])O[C@H]3O[C@H](CO)[C@@H](O)[C@H](O)[C@H]3O)[C@@H](O)[C@H]2O)C(=O)N1
- an N(6)-alkylaminopurine (MNXM3515; chebi:17524), C5H4N5*, charge 0, SMILES [*]NC1=C2N=CNC2=NC=N1
EC numbers: 2.4.1.118 (cytokinin 7-beta-glucosyltransferase)

The same reaction in each source database:
- KEGG R08369 (UDP-glucose:N6-alkylaminopurine 9-glucosyltransferase): UDP-glucose + N6-Alkylaminopurine <=> UDP + N6-Alkylaminopurine-9-beta-D-glucoside
- ModelSEED rxn11880 (UDP-glucose:N6-alkylaminopurine 9-glucosyltransferase; R08369): UDP-glucose + N6-Alkylaminopurine = UDP + N6-Alkylaminopurine-9-beta-D-glucoside
